Contributions of the innate immune system to tauopathy progression
Emerging roles for innate and adaptive immunity in tauopathies. Alexis M. Johnson, et al. Cell Rep. 2025 Sep 23;44(9). PMC12515501, F1

Shown is the immunological interface between a microglial cell (red) and a neuron (gray), highlighting five key innate immune pathways implicated in the response to extracellular tau fibrils and aggregates.(A) Tau-burdened synapses are tagged with complement proteins such as C1q, which promotes microglial synaptic engulfment, which exacerbates pathology. Soluble C3a (yellow half-circles) promotes an inflammatory environment and worsens tauopathy when bound to C3aR. Extracellular tau fibrils interact with CR4 and can be internalized in a neuroprotective fashion.(B) Tau aggregates can trigger NLRP3 inflammasome assembly in microglia, leading to the activation of caspase-1, cleavage of gasdermin D (GSDMD), and release of the pro-inflammatory cytokines (blue spheres) IL-1β and IL-18. These cytokines can propagate neuroinflammation and contribute to tau pathology in a context-dependent manner.(C) Detection of tau by TLRs expressed on neurons and microglia incites proinflammatory cytokine production and further tau hyperphosphorylation and aggregation.(D) cGAS detects cytosolic DNA and activates STING, resulting in type I IFN production and the induction of IFN-stimulated genes (ISGs) via IFNAR in neurons and microglia. This cascade inhibits transcription factors like MEF2C, thus promoting microgliosis and inflammatory responses that worsen tauopathy.(E) Tauopathy-driven lipid droplet accumulation leads to defective microglial phagocytosis and excessive production of proinflammatory cytokines and reactive oxygen species (ROS). Apolipoprotein E4 (APOE4) exacerbates these effects in neurons and microglia, leading to heightened inflammatory responses and worsened tau pathology

Possible Homo sapiens genes, matched automatically to the figure's text: CGAS, GSDMD, CDK5, TLR3, TLR9, MEF2C
